Vasoactive intestinal peptide
KEGG compound C16119
Also called: VIP

Properties
Sequence: His Ser Asp Ala Val Phe Thr Asp Asn Tyr Thr Arg Leu Arg Lys Gln Met Ala Val Lys Lys Tyr Leu Asn Ser Ile Leu Asn-NH2
Type: Peptide
Organism: Homo sapiens

Classification
Bioactive peptides > Non-endocrine glands secretion peptides > Gut peptide

Cross-references
CAS: 37221-79-7
PubChem: 47205429
ChEBI: 80331
NIKKAJI: J263.856H
